Curated chemical-gene interactions, Comparative Toxicogenomics Database
Organism: Cavia porcellus

Interactions in context:
- the compound inhibits the reaction [LY 171883 inhibits the reaction [Leukotriene C4 results in increased activity of CYSLTR1 protein]] (PMID 1651863)
- the compound inhibits the reaction [zafirlukast inhibits the reaction [Leukotriene C4 results in increased activity of CYSLTR1 protein]] (PMID 1651863)
- the compound promotes the reaction [Leukotriene C4 results in increased activity of CYSLTR1 protein] (PMID 1651863)

Compound: acivicin (MeSH C006303)
